Organism: Homo sapiens

Complexes listed under this subunit:
[this subunit] [Guide2Pharma; PMID 8791009, 9928018, 9437714, 11931347, 10801840, 16930633, 8074647, 9726637, 9454823, 10583729, 9152366, 8390245, 1646711, 10570056]

Subunit: VIP